Organism: Homo sapiens

Regulation collected from pathway and interaction resources:
1. ATP6V1H (V-type proton ATPase subunit H) activates [this complex] [SIGNOR; PMID 29782852]
2. NECAP1 (Adaptin ear-binding coat-associated protein 1) activates [this complex] [SIGNOR; PMID 24130457]

Intercellular roles and location: intracellular, plasma membrane

Target: AP2A2+AP2B1+AP2M1+AP2S1
Identifier: complex of O94973_P53680_P63010_Q96CW1